MIR451A (Homo sapiens): relations recorded in Comparative Toxicogenomics Database

MIR451A is affected by Licochalcone B [PMID 33647349]; benzo[a]pyrene [PMID 27901495]; chenodeoxycholic acid [PMID 27174168]; hemin [PMID 28733890]; hydroquinone [PMID 28733890]; zearalenone [PMID 36828454].